Sodium Fluoride
Bombyx mori, Comparative Toxicogenomics Database, MeSH D012969

Sodium Fluoride results in increased expression of mRNA:
- BGRP4 (PMID 36174832)

Sodium Fluoride results in decreased expression of protein:
- CAT (PMID 36174832)

Effects on cell and tissue processes:
- Sodium Fluoride results in increased detection of oxidative stress (PMID 36174832)
- [Sodium Fluoride results in increased detection of oxidative stress] which results in decreased abundance of Glutathione (PMID 36174832)
- [Sodium Fluoride results in increased detection of oxidative stress] which results in increased abundance of Malondialdehyde (PMID 36174832)
- Sodium Fluoride results in increased transmission of nerve impulse, in Olfactory Receptor Neurons (PMID 12052780)
